MNXR182803: TrnRxn_cpd30680

Reaction: thiamine hydrochloride (MNXM161568) [side 1] = thiamine hydrochloride (MNXM161568) [side 2]
Mass and charge balanced. Transport between compartments.
Compounds:
- thiamine hydrochloride (MNXM161568; chebi:49105), C12H18Cl2N4OS, charge 0, SMILES CC1=NC(N)=C(C[N+]2=CSC(CCO)=C2C)C=N1.Cl.[Cl-]

The same reaction in each source database:
- ModelSEED rxn39199 (TrnRxn_cpd30680): Thiamine-HCl [inside] = Thiamine-HCl [outside]
